Acyl Coenzyme A
Rattus norvegicus, Comparative Toxicogenomics Database, MeSH D000214

Effects on cell and tissue processes:
- [triacsin C results in decreased long-chain fatty acid metabolic process] which results in decreased metabolism of Acyl Coenzyme A, in Liver, Hepatocytes, Cells, Cultured (PMID 32738331)
